TNRC6B-DT (Homo sapiens): relations recorded in Comparative Toxicogenomics Database
Gene-to-gene relations here were derived automatically, often by joining two papers through a shared chemical. They need not mean that one gene acts on the other.

TNRC6B-DT controls expression of FAM83F [PMID 33656867].
TNRC6B-DT is affected by hydroxyl [PMID 33656867]; ozone [PMID 33656867].